Batf2: innate immunity interactions
Curated in InnateDB. Organism: Mus musculus.

Batf2 interacts with Cebpd (physical association; Batf2 dna). chromatin immunoprecipitation array, macrophage, bone marrow, PMID 19270711